Organism: Homo sapiens

Ligands in cell-cell communication lists:
PIGA (Phosphatidylinositol N-acetylglucosaminyltransferase subunit A): listed by CellTalkDB, LIANA consensus, NicheNet v2; PMID 17237408
APLP2 (Amyloid beta precursor like protein 2): listed by CellPhoneDB v5, ICELLNET v2; Signaling by Amyloid-like protein; ligand-receptor; PMID 35922511
APOA1 (Apolipoprotein A-I): listed by NicheNet v1; predicted
CCL5 (C-C motif chemokine 5): listed by NicheNet v1; predicted
CXCL5 (C-X-C motif chemokine 5): listed by NicheNet v1; predicted
CXCL6 (C-X-C motif chemokine 6): listed by NicheNet v1; predicted

Receptor: PIGR
Protein name: Polymeric immunoglobulin receptor